# DNase and fibrinolysin
KEGG drug D08752
Also called: DNase and fibrinolysin; Elase (TN)

## Properties
* Component: Deoxyribonuclease, Fibrinolysin

## Efficacy
* Anti-ulcerative (skin)

## Classification
* Anatomical Therapeutic Chemical (ATC) classification > B BLOOD AND BLOOD FORMING ORGANS > B06 OTHER HEMATOLOGICAL AGENTS > B06A OTHER HEMATOLOGICAL AGENTS > B06AA Enzymes > B06AA02 Fibrinolysin and desoxyribonuclease

## Comment
* ATC code: B06AA02

## Cross-references
* PubChem: 96025435
